RAG (RAG family proteins)
Signalling relations curated in SPIKE. Organism: Homo sapiens.

- Family with members: RRAGC, RRAGA, RRAGD, RRAGB
- Upstream: Amino acids inhibits (-) RAG by physical interaction, acting on RRAGC [Kim 2008, PMID 18604198] [Sancak 2008, PMID 18497260]
- Upstream: nutrient deprivation inhibits (-) RAG by indirect, acting on RRAGC [Sancak 2008, PMID 18497260] [Kim 2008, PMID 18604198]
- Upstream: Amino acids activates (+) RAG by indirect, acting on RRAGC [Kim 2008, PMID 18604198] [Sancak 2008, PMID 18497260]
- Downstream: RAG activates (+) MTOR by physical interaction [Kim 2008, PMID 18604198] [Sancak 2008, PMID 18497260]